Pathway figure: LOXL1 in NSCLC tumorigenicity
Paper: LOXL1 Is Regulated by Integrin α11 and Promotes Non-Small Cell Lung Cancer Tumorigenicity. Cédric Zeltz, et al. Cancers (Basel). 2019 May;11(5):705. PMC6562909, Scheme 1
Automatic matches of the figure's words to Homo sapiens gene names (unchecked): SMAD5, SMAD6, LOXL1, SMAD2, SMAD3, SMAD9, SMAD7, SMAD1, TGFB1, TGFB3, TGFBR1, SMAD4, TGFBR3, TGFBR2, TGFB2

Caption: LOXL1 in NSCLC tumorigenicity. NSCLC cells secrete TGF-β that promotes integrin α11 expression in CAFs through the Smad signaling pathway. Integrin α11, in turn, induces LOXL1 expression in CAFs. Once secreted, LOXL1 cross-links collagen fibers that enhance integrin-mediated collagen matrix remodeling. As part of the remodeling, alignment of collagen fibers supports tumor growth and tumor progression.
